Regulon: NrtR regulon
Species: Bifidobacterium animalis subsp. lactis AD011
Database: RegPrecise 3
Biological process: NAD biosynthesis
Effector: Adenosine diphosphate ribose
Regulator family: NrtR
Regulator locus tag: BLA_0733
Regulog: NrtR - Bifidobacteriaceae
Regulator type: Transcription factor
Size: 2 genes in 1 operons
Method: comparative genomics reconstruction; positions are relative to the first gene's start codon

Regulated operons:
Operon nrtR-niaP
  Site: TAATAGTCATAGTGACTATTA at -105 (score 6.2)
  nrtR (BLA_0733): Nudix-related transcriptional regulator NrtR
  niaP (BLA_0732): Niacin transporter NiaP
